NUBPL: pathway-derived functional interactions
Reactome functional interaction network. Organism: Homo sapiens.

NUBPL is acted on by [activation] HSCB, HSPA9.
NUBPL is functionally linked, without direction, to [shared input] NDUFS1, NDUFS2, NDUFS7, NDUFS8, NDUFV1, NDUFV2.